Curated chemical-gene interactions, Comparative Toxicogenomics Database
Organism: Homo sapiens

The compound results in increased expression of mRNA:
- ABHD3, ACTRT3, ACY3, ACYP1, ADH4, ADM, ADRA1A, ALAS1, ANAPC16, ANKRD11, AP4M1, APOL6, APPBP2, ARID4A, ARK2N, ARL5B, ARRDC3, ASAP1, ASPH, ATF3, ATM, ATOSA, ATP1B2, ATP8B1, AVIL, BACH1, BAG3, BAZ2A, BAZ2B, BBC3, BCL6, BRAP, BRF2, BTG1, C17orf67, C1orf54, C4orf33, C5AR1, CACNA1G, CAMTA1, CCDC152, CCDC174, CCND2, CCNG2, CD55, CD69, CDKN1A, CELF2, CELF6, CELSR3, CEP68, CGAS, CHAC1, CHD2, CHN2, CHORDC1, CITED2, CLGN, CLIC4, CLIP4, CLK1, CNTNAP4, CPEB3, CPEB4, CPS1, CREBRF, CRTAM, CSRNP2, CTH, CXCL2, CXCL3, CXCL8, CYTIP, DAND5, DCAKD, DDIT3, DDIT4, DEDD, DEDD2, DNAJA1, DNAJA4, DNAJB1, DNAJB6, DNAJB9, DNAJC5B, DRC3, DUSP1, DUSP16, DUSP5, EFNB2, EGR1, EID3, EIF1, EIF5, EIF5A2, ELF3, ELF5, ENC1, EOMES, ERO1B, ETV3, EXOSC6, FAM228A, FAS, FBXO30, FBXO8, FKBP4, FMNL2, FOS, FTH1, FUT3, FXR1, GADD45A, GADD45B, GALM, GBP3, GCLM, GCNA, GDF15, GLUL, GOT1L1, GPR63, GREB1, GUCY2D, H2BC10, H2BC3, H3C2, H4C2, HAPSTR1, HBP1, HCAR3, HERPUD1, HES1, HLA-DMB, HMGCS1, HMOX1, HOXD11, HSH2D, HSP90AA1, HSPA13, HSPA1A, HSPA4L, HSPA6, HSPB1, HSPH1, HYMAI, IER3, IER5, IGSF22, IL2RB (PMID 23811387)
- IL6, INHBE, ISL2, JUN, KATNAL1, KCNA1, KCNJ14, KCNJ15, KDM6A, KDM7A, KIAA0513, KLF5, KLHL24, KLHL25, KLKB1, LATS2, LCORL, LDLR, LINC00304, LSM11, MACO1, MALAT1, MAP1LC3B, MARCO, MBNL2, MITF, MLLT11, MMP28, MTA1, MTMR2, MTMR6, MXD1, MYO1C, NAA50, NAMPT, NCOA3, NEAT1, NFIL3, NFKBIB, NFKBIZ, NLRP12, NOX1, NR4A2, NUMBL, NUPR1, ORC6, OTUD1, OTUD7B, OTULIN, PALLD, PART1, PDE4C, PGM2L1, PIK3CA, PLAAT4, PLAC8L1, PLIN2, PMAIP1, PNPLA2, PPARD, PPFIBP1, PPM1M, PPP1R15A, PPP1R3F, PPP4R4, PRKACB, PRNP, PRRT2, PSAT1, PTGDR2, PTGS2, PYCR1, QNG1, RAB11B, RAPGEF2, RBAK, RGS16, RGS2, RHEBL1, RIT1, RNF41, RUNDC3B, SAMD4A, SCML1, SEL1L3, SEPSECS, SERPINE1, SERPINH1, SESN2, SETD5, SFTPB, SH2D3A, SHC4, SLC25A34, SLC30A1, SLC33A1, SLC37A3, SLC38A2, SLC3A2, SLC7A11, SMAD7, SMG7, SNX16, SOCS3, SPSB1, SPTA1, SRPK2, SRXN1, STARD9, STIP1, STX11, STX5, STYK1, SUGCT, TAOK2, TCF7L2, TDO2, TEPSIN, TES, TFDP1, TGFB1I1, TGM4, TLE1, TM2D2, TMEM107, TMEM174, TNF, TNFAIP6, TNFRSF18, TNFSF9, TNS1, TRA2B, TREM1, TRIB1, TRIB3, TRIM62, TRMT10A, TSC22D2, TSC22D3, TUBE1, TUFT1, TXNRD1, UACA, UBC, UBXN1, UBXN7, ULBP2, VEGFA, VLDLR, WDR48 (PMID 23811387)
- WDR5B, XAF1, YES1, YPEL2, YTHDC2, ZBTB24, ZBTB43, ZBTB44, ZC3H6, ZC3HAV1, ZCCHC8, ZFAND2A, ZFX, ZMYM2, ZMYM5, ZNF222, ZNF473, ZNF554, ZNF611, ZNF654, ZNF697, ZNF93 (PMID 23811387)
- AARS1, ADTRP, AEN, AKR1B10, AKR1C1, ANXA1, AREG, ARG2, ATG101, ATG13, ATG4A, ATP2B1, AVEN, BAG2, BCL2L1, CASP4, CCNA1, CCPG1, CDC6, CDK2AP2, CDKN2B, CEACAM5, CNPPD1, COX7A2L, CRLF3, CYP2R1, EMC3, EMC7, EPS8, ERN1, ERP29, FICD, G0S2, GRB10, GSPT2, HBEGF, IL33R, IL20RB, IL32, IL7R, KCNK15, LAMP3, MARS1, NKAP, NRBF2, OASL, OSER1, OSGIN1, PCK2, POR, RAB23, RAPH1, RASA4, RBBP8, RND3, ROS1, RRAGC, S100P, SPX, TNFRSF10B, TNFRSF12A, TP53BP2, TP63, TPD52L1, TRIM16L, UPP1 (PMID 29667321)
- CYP11A1, CYP19A1, HSD3B2 (PMID 14711788)
- IL10, IL12A, IL12B (PMID 15894585)
- CYP3A4 (PMID 12695340)
- FGF2 (PMID 16313111)
- NDP (PMID 19442820)
- NQO1 (PMID 28733231)

The compound results in decreased expression of mRNA:
- ABI3BP, ACIN1, ACP3, ANKRD36, ANXA2R, ANXA6, APAF1, APOBEC3C, ARHGAP11B, ARHGDIB, ARHGEF39, BAG3, BCL9, CA9, CABLES1, CACNB3, CADPS2, CAMK1D, CAMK2G, CASP2, CASP6, CCNA2, CCNB1, CCNB2, CCND3, CCNG2, CCNYL1, CDC20, CDC25C, CDC7, CDCA2, CDCA3, CDCA7, CDCA7L, CDK1, CDK14, CDK2, CDKN2C, CLEC2B, CPNE7, DFFB, DIDO1, DNMT1, ECT2, FAM177B, FBXW11, FKBP7, GMNN, GPER1, GPR3, GRPR, GTSE1, H1-3, H2AC4, H2BC14, H3C4, HOXA13, HOXB13, ID2, IL17RE, JCAD, KIF15, KIF20A, LMNB1, LPAR6, LXN, MECR, MKI67, MRPL16, MSMP, NAIP, NEFL, NEK2, NFATC2, NKAIN3, NR2F1, NRIP1, NTS, PAK1, PCNA, POLA1, PPARG, PRAC1, PRAC2, PRC1, PSRC1, RAB26, RASL11A, RASSF2, RBBP4, RBL1, RCBTB2, RGCC, RIN2, SESN3, SKP2, SMAP2, SPTLC3, SSTR5, ST3GAL5, TCF4, TGFB2, TGFB3, THYN1, TMEM107, TMEM14A, CDC50B, TNFRSF11A, TNS2, TPX2, UNG, WEE1 (PMID 29667321)
- ATF3, DDIT3, JUN, PMAIP1, PPP1R15A, TNF (PMID 23811387)
- MYC, TEP1, TERT (PMID 19295228)
- SCD, SREBF1 (PMID 29702135)
- IL1B (PMID 17717918)

The compound results in decreased expression of protein:
- ATP5PD, ECHS1, EIF5A, HSP90B1, KRT19, LDHB, PPP2R1A, PRDX2, PSMA1, RANBP1, SERPINB6, WARS1, XRCC5, YWHAB (PMID 18422750)
- CCND1, CCND2, CCND3, CCNE1 (PMID 15456542)
- CTNNB1, CXCL8, MYC, TBX3 (PMID 28548306)
- EGR1, NFKB1, RELA (PMID 25721693)
- SCD, SREBF1 (PMID 29702135)
- BCL2 (PMID 19295228)
- BCL2L1 (PMID 23811387)
- CCNA2 (PMID 21457722)
- CDK2 (PMID 23315830)
- IL5 (PMID 15644155)
- MCL1 (PMID 15802533)
- VIM (PMID 25856345)

The compound results in increased expression of protein:
- AIFM1, ATF6, CDKN1A, CDKN1B, CDKN2A, CYCS, FAS, HSPA5, TNFSF10 (PMID 23239598)
- CD40, CD80, CD83, CD86, ICAM1, IL12B (PMID 15894585)
- APC, BTRC, PPP2CA (PMID 28548306)
- ATF3, PMAIP1, TNF (PMID 23811387)
- BID, FASLG (PMID 29667321)
- CYP19A1, STAR (PMID 14711788)
- DDIT3, ENDOG (PMID 23315830)
- HMOX1, NQO1 (PMID 28733231)
- BAX (PMID 15456542)
- CDH1 (PMID 25856345)
- TP53 (PMID 21457722)

The compound results in increased activity of protein:
- CASP3, CASP6, CASP8, CASP9 (PMID 15456542)
- CSK, EPHB1, INSR, MET (PMID 25856345)
- MAPK1, MAPK3, MAPK8, MAPK9 (PMID 17996228)
- CHUK, IKBKB (PMID 15894585)
- ESR1, ESR2 (PMID 22613215)
- GPT (PMID 29702135)
- NR1I2 (PMID 16267138)

The compound results in decreased activity of protein:
- EGFR, FGFR1, FLT1, LCK, LYN, TEK, TNK2 (PMID 25856345)
- SLC22A6, SLC22A8 (PMID 29045746)
- ACHE (PMID 18573242)
- IL4 (PMID 15802533)
- MMP2 (PMID 28678381)
- TERT (PMID 19295228)

The compound results in increased phosphorylation of protein:
- MAPK1, MAPK14, MAPK3, MAPK8, MAPK9, NFKBIA (PMID 15894585)
- ACACA, STK11 (PMID 27916511)
- MAP2K1, MAP2K2 (PMID 28733231)

The compound results in decreased phosphorylation of protein:
- AKT1, CHUK, MAPK1, MAPK3, NFKBIB (PMID 25721693)
- FOXO3, SRC (PMID 25856345)

The compound results in increased secretion of protein:
- IFNG, IL10, IL12B (PMID 15894585)

The compound results in increased expression of protein modified form:
- BID (PMID 23811387)

The compound affects the localization of protein:
- CYCS (PMID 23811387)

The compound binds to protein:
- ESR1 (PMID 17095596)

The compound results in increased expression of:
- HMOX1 (PMID 19642688)

The compound results in increased cleavage of protein:
- PARP1 (PMID 15802533)

The compound affects the expression of protein:
- SQSTM1 (PMID 29667321)

The compound results in decreased secretion of protein:
- TNF (PMID 25721693)

Interactions in context:
- PPP2CA protein affects the reaction [the compound results in increased expression of APC protein] (PMID 28548306)
- the compound promotes the reaction [Zidovudine results in decreased expression of BCL2 mRNA] (PMID 17696246)
- the compound inhibits the reaction [[Arachidonic Acid co-treated with Iron] results in decreased expression of BCL2L1 protein] (PMID 27916511)
- [the compound co-treated with necrostatin-1] results in increased expression of BID protein modified form (PMID 23811387)
- PPP2CA protein affects the reaction [the compound results in increased expression of BTRC protein] (PMID 28548306)
- [the compound co-treated with necrostatin-1] results in increased cleavage of and results in increased activity of CASP3 protein (PMID 23811387)
- the compound inhibits the reaction [[Arachidonic Acid co-treated with Iron] results in increased cleavage of CASP3 protein] (PMID 27916511)
- the compound inhibits the reaction [tert-Butylhydroperoxide results in decreased expression of CASP3 protein] (PMID 28733231)
- the compound promotes the reaction [Zidovudine results in increased expression of CASP3 mRNA] (PMID 17696246)
- the compound results in increased cleavage of and results in increased activity of CASP3 protein (PMID 23811387)
- the compound results in increased expression of and results in increased activity of CASP3 protein (PMID 23315830)
- the compound results in increased expression of and results in increased activity of CASP8 protein (PMID 23239598, 23315830)
- the compound results in increased expression of and results in increased activity of CASP9 protein (PMID 23239598, 23315830)
- benzyloxycarbonylleucyl-leucyl-leucine aldehyde inhibits the reaction [the compound results in decreased expression of CCND1 protein] (PMID 28548306)
- helenalin inhibits the reaction [the compound results in increased expression of CD40 protein] (PMID 15894585)
- helenalin inhibits the reaction [the compound results in increased expression of CD80 protein] (PMID 15894585)
- helenalin inhibits the reaction [the compound results in increased expression of CD83 protein] (PMID 15894585)
- helenalin inhibits the reaction [the compound results in increased expression of CD86 protein] (PMID 15894585)
- [Thapsigargin co-treated with the compound] results in increased expression of CDC20 mRNA (PMID 19442820)
- the compound promotes the reaction [Thapsigargin results in increased expression of CDK2 mRNA] (PMID 19442820)
- the compound promotes the reaction [CREBBP protein binds to KRT19 promoter] (PMID 17095596)
- the compound promotes the reaction [Thapsigargin results in increased expression of CRYZ mRNA] (PMID 19442820)
- the compound promotes the reaction [Thapsigargin results in decreased expression of CTF1 mRNA] (PMID 19442820)
- benzyloxycarbonylleucyl-leucyl-leucine aldehyde inhibits the reaction [the compound results in decreased expression of CTNNB1 protein] (PMID 28548306)
- PPP2CA protein affects the reaction [the compound results in decreased expression of CTNNB1 protein] (PMID 28548306)
- the compound promotes the reaction [Thapsigargin results in decreased expression of CXCL2 mRNA] (PMID 19442820)
- [the compound results in increased activity of NR1I2 protein] which results in increased expression of CYP2C9 mRNA (PMID 16267138)
- [the compound results in increased activity of NR1I2 protein] which results in increased expression of CYP3A4 mRNA (PMID 21524698)
- the compound promotes the reaction [Thapsigargin results in decreased expression of DAP mRNA] (PMID 19442820)
- [the compound co-treated with qinghuang] results in increased expression of DNMT1 protein (PMID 32215045)
- the compound promotes the reaction [Thapsigargin results in increased expression of DPYSL4 mRNA] (PMID 19442820)
- the compound inhibits the reaction [EGF protein results in increased phosphorylation of EGFR protein] (PMID 25856345)
- the compound inhibits the reaction [EGF protein results in increased phosphorylation of MAPK1 protein] (PMID 25856345)
- the compound inhibits the reaction [EGF protein results in increased phosphorylation of MAPK3 protein] (PMID 25856345)
- the compound inhibits the reaction [EGF protein results in increased phosphorylation of SRC protein] (PMID 25856345)
- the compound promotes the reaction [Thapsigargin results in decreased expression of ELMO2 mRNA] (PMID 19442820)
- the compound promotes the reaction [Thapsigargin results in increased expression of ERF mRNA] (PMID 19442820)
- the compound inhibits the reaction [Estradiol results in increased activity of ESR1 protein] (PMID 22613215)
- [Fulvestrant binds to and results in decreased activity of ESR1 protein] inhibits the reaction [the compound results in increased activity of ESR1 protein] (PMID 22613215)
- the compound binds to and affects the folding of and results in increased activity of ESR2 protein (PMID 17095596)
- the compound promotes the reaction [ESR2 protein binds to KRT19 promoter] (PMID 17095596)
- the compound inhibits the reaction [FGF2 protein results in increased phosphorylation of FGFR1 protein] (PMID 25856345)
- the compound promotes the reaction [Thapsigargin results in decreased expression of FLRT2 mRNA] (PMID 19442820)
- the compound promotes the reaction [Thapsigargin results in decreased expression of FLT4 mRNA] (PMID 19442820)
- the compound results in increased expression of and results in decreased phosphorylation of GSK3B protein (PMID 28548306)
- PPP2CA protein affects the reaction [the compound results in decreased phosphorylation of GSK3B protein] (PMID 28548306)
- the compound promotes the reaction [Thapsigargin results in decreased expression of GSR mRNA] (PMID 19442820)
- the compound promotes the reaction [Thapsigargin results in increased expression of HDGF mRNA] (PMID 19442820)
- NFE2L2 protein promotes the reaction [the compound results in increased expression of HMOX1 protein] (PMID 28733231)
- U 0126 inhibits the reaction [the compound results in increased expression of HMOX1 protein] (PMID 28733231)
- the compound promotes the reaction [Thapsigargin results in decreased expression of HSP90B1 mRNA] (PMID 19442820)
- the compound promotes the reaction [Thapsigargin results in increased expression of HSPE1 mRNA] (PMID 19442820)
- helenalin inhibits the reaction [the compound results in increased expression of ICAM1 protein] (PMID 15894585)
- the compound inhibits the reaction [bisphenol A results in increased expression of IFNG mRNA] (PMID 19415476)
- 2-(2-amino-3-methoxyphenyl)-4H-1-benzopyran-4-one inhibits the reaction [the compound results in increased secretion of IL10 protein] (PMID 15894585)
- the compound results in increased expression of and results in increased secretion of IL10 protein (PMID 15894585)
- helenalin inhibits the reaction [the compound results in increased secretion of IL10 protein] (PMID 15894585)
- SB 203580 inhibits the reaction [the compound results in increased secretion of IL10 protein] (PMID 15894585)
- 2-(2-amino-3-methoxyphenyl)-4H-1-benzopyran-4-one inhibits the reaction [the compound results in increased secretion of [IL12A protein binds to IL12B protein]] (PMID 15894585)
- the compound results in increased secretion of [IL12A protein binds to IL12B protein] (PMID 15894585)
- helenalin inhibits the reaction [the compound results in increased secretion of [IL12A protein binds to IL12B protein]] (PMID 15894585)
- SB 203580 inhibits the reaction [the compound results in increased secretion of [IL12A protein binds to IL12B protein]] (PMID 15894585)
- helenalin inhibits the reaction [the compound results in increased secretion of IL12B protein] (PMID 15894585)
- SB 203580 inhibits the reaction [the compound results in increased secretion of IL12B protein] (PMID 15894585)
- the compound inhibits the reaction [bisphenol A results in increased expression of IL1B mRNA] (PMID 19415476)
- the compound promotes the reaction [Thapsigargin results in decreased expression of IL21R mRNA] (PMID 19442820)
- the compound inhibits the reaction [bisphenol A results in increased expression of IL4 mRNA] (PMID 19415476)
- [Thapsigargin co-treated with the compound] results in increased expression of KIF15 mRNA (PMID 19442820)
- the compound promotes the reaction [Thapsigargin results in increased expression of KIF20B mRNA] (PMID 19442820)
- the compound inhibits the reaction [Thapsigargin results in increased expression of KIF2C mRNA] (PMID 19442820)
- the compound promotes the reaction [NCOA2 protein binds to KRT19 promoter] (PMID 17095596)
- [Thapsigargin co-treated with the compound] results in decreased expression of MAP2K5 mRNA (PMID 19442820)
- the compound promotes the reaction [Thapsigargin results in decreased expression of MAX mRNA] (PMID 19442820)
- the compound promotes the reaction [Thapsigargin results in decreased expression of MFN1 mRNA] (PMID 19442820)
- the compound promotes the reaction [Thapsigargin results in decreased expression of MRPL45 mRNA] (PMID 19442820)
- the compound promotes the reaction [Thapsigargin results in decreased expression of MRRF mRNA] (PMID 19442820)
- benzyloxycarbonylleucyl-leucyl-leucine aldehyde inhibits the reaction [the compound results in decreased expression of MYC protein] (PMID 28548306)
- the compound results in increased expression of and affects the localization of and results in increased activity of NFE2L2 protein (PMID 28733231)
- U 0126 inhibits the reaction [the compound results in increased expression of and affects the localization of NFE2L2 protein] (PMID 28733231)
- the compound inhibits the reaction [Lipids results in decreased expression of NOS3] (PMID 16891912)
- NR1I2 protein affects the susceptibility to the compound (PMID 16267138)
- NR1I2 protein mutant form affects the susceptibility to the compound (PMID 16267138)
- the compound inhibits the reaction [Lipids results in increased expression of OLR1] (PMID 16891912)
- the compound inhibits the reaction [tert-Butylhydroperoxide results in decreased expression of PARP1 protein] (PMID 28733231)
- the compound promotes the reaction [Thapsigargin results in decreased expression of PDCD10 mRNA] (PMID 19442820)
- the compound results in decreased activity of [PIK3CA protein binds to PIK3R1 protein] (PMID 25856345)
- [Thapsigargin co-treated with the compound] results in increased expression of PLK1 mRNA (PMID 19442820)
- the compound promotes the reaction [Thapsigargin results in increased expression of PLK4 mRNA] (PMID 19442820)
- [the compound co-treated with necrostatin-1] results in increased expression of PMAIP1 protein (PMID 23811387)
- PPP2CA protein affects the reaction [the compound results in decreased expression of TBX3 protein] (PMID 28548306)
- the compound promotes the reaction [Thapsigargin results in decreased expression of PRDX5 mRNA] (PMID 19442820)
- the compound inhibits the reaction [bisphenol A results in increased expression of PTGS2 mRNA] (PMID 19415476)
- the compound promotes the reaction [Thapsigargin results in decreased expression of PTGS2 mRNA] (PMID 19442820)
- the compound promotes the reaction [Thapsigargin results in decreased expression of PTX3 mRNA] (PMID 19442820)
- the compound promotes the reaction [Thapsigargin results in decreased expression of SFXN4 mRNA] (PMID 19442820)
- the compound promotes the reaction [Thapsigargin results in increased expression of UBE2C mRNA] (PMID 19442820)

Effects on cell and tissue processes:
- the compound results in increased apoptotic chromosome condensation, in Prostate, Cell Line, Tumor (PMID 29667321)
- the compound inhibits the reaction [[Arachidonic Acid co-treated with Iron] results in increased apoptotic process], in Hep G2 Cells (PMID 27916511)
- the compound results in increased apoptotic process, in Liver, Cell Line, Tumor (PMID 29702135)
- dorsomorphin inhibits the reaction [the compound inhibits the reaction [[Arachidonic Acid co-treated with Iron] results in increased cell death]], in Hep G2 Cells (PMID 27916511)
- the compound inhibits the reaction [[Arachidonic Acid co-treated with Iron] results in increased cell death], in Hep G2 Cells (PMID 27916511)
- the compound inhibits the reaction [tert-Butylhydroperoxide results in increased cell death], in Hep G2 Cells (PMID 24582681)
- the compound results in decreased cell growth, in Liver, Cell Line, Tumor (PMID 29702135)
- the compound results in decreased cell migration, in Mouth, Cell Line, Tumor (PMID 28678381)
- the compound results in decreased cell motility, in Mouth, Cell Line, Tumor (PMID 28678381)
- the compound inhibits the reaction [[Arachidonic Acid co-treated with Iron] results in decreased cell population proliferation], in Hep G2 Cells (PMID 27916511)
- the compound results in decreased cellular metabolic process, in Hep G2 Cells (PMID 31629066)
- the compound results in decreased cellular metabolic process, in Hepatocytes, Cell Line (PMID 31629066)
- the compound affects glutathione biosynthetic process, in Hepatocytes, Cell Line (PMID 31629066)
- the compound affects glutathione biosynthetic process, in Hep G2 Cells (PMID 31629066)
- [the compound affects glutathione biosynthetic process] which results in decreased abundance of Glutathione, in Hepatocytes, Cell Line (PMID 31629066)
- [the compound affects glutathione biosynthetic process] which results in decreased abundance of Glutathione, in Hep G2 Cells (PMID 31629066)
- the compound inhibits the reaction [[Arachidonic Acid co-treated with Iron] results in decreased glutathione biosynthetic process], in Hep G2 Cells (PMID 27916511)
- the compound results in increased lactate dehydrogenase activity, in Hepatocytes, Cell Line (PMID 31629066)
- the compound results in increased lactate dehydrogenase activity, in Hep G2 Cells (PMID 31629066)
- the compound results in increased L-aspartate:2-oxoglutarate aminotransferase activity, in Liver, Cell Line, Tumor (PMID 29702135)
- the compound results in increased L-aspartate:2-oxoglutarate aminotransferase activity, in Hepatocytes, Cell Line (PMID 31629066)
- the compound results in increased L-aspartate:2-oxoglutarate aminotransferase activity, in Hep G2 Cells (PMID 31629066)
- the compound affects lipid catabolic process, in Hepatocytes, Cell Line (PMID 31629066)
- the compound affects lipid catabolic process, in Hep G2 Cells (PMID 31629066)
- [the compound affects lipid catabolic process] which results in increased abundance of Malondialdehyde, in Hepatocytes, Cell Line (PMID 31629066)
- [the compound affects lipid catabolic process] which results in increased abundance of Malondialdehyde, in Hep G2 Cells (PMID 31629066)
- the compound results in decreased melatonin metabolic process, in Microsomes, Liver (PMID 27633141)
- the compound results in increased negative regulation of cell population proliferation, in Prostate, Cell Line, Tumor (PMID 29667321)
- the compound results in increased negative regulation of cell population proliferation, in Endometrium, Cell Line, Tumor (PMID 33044769)
- the compound results in increased negative regulation of G0 to G1 transition, in Intestine, Large, Epithelial Cells, Cell Line, Tumor (PMID 23315830)
- the compound results in increased negative regulation of G0 to G1 transition, in Bone and Bones, Cell Line, Tumor (PMID 23239598)
- the compound results in increased negative regulation of G1/S transition of mitotic cell cycle, in Endometrium, Cell Line, Tumor (PMID 33044769)
- the compound results in increased negative regulation of mitotic cell cycle, in Stomach, Epithelial Cells, Cell Line, Transformed (PMID 16152831)
- the compound results in increased negative regulation of protein kinase B signaling, in Endometrium, Cell Line, Tumor (PMID 33044769)
- the compound results in increased positive regulation of apoptotic DNA fragmentation, in Intestine, Large, Epithelial Cells, Cell Line, Tumor (PMID 23315830)
- the compound results in increased positive regulation of apoptotic process, in Bone and Bones, Cell Line, Tumor (PMID 23239598)
- the compound results in increased positive regulation of apoptotic process, in Stomach, Epithelial Cells, Cell Line, Transformed (PMID 16152831)
- the compound results in increased positive regulation of apoptotic process, in Endometrium, Cell Line, Tumor (PMID 33044769)
- the compound results in increased positive regulation of autophagy, in Prostate, Cell Line, Tumor (PMID 29667321)
- the compound inhibits the reaction [sodium arsenite results in increased positive regulation of cell death], in Hep G2 Cells (PMID 28757890)
- the compound inhibits the reaction [tert-Butylhydroperoxide results in increased positive regulation of cell death], in Hep G2 Cells (PMID 28733231)
- the compound promotes the reaction [Gefitinib results in increased positive regulation of cell death], in Breast, Cell Line, Tumor (PMID 25856345)
- the compound results in decreased positive regulation of cell migration, in Breast, Cell Line, Tumor (PMID 25856345)
- the compound inhibits the reaction [tert-Butylhydroperoxide results in decreased positive regulation of cell population proliferation], in Hep G2 Cells (PMID 28733231)
- the compound results in decreased positive regulation of cell population proliferation, in Breast, Cell Line, Tumor (PMID 25856345)
- the compound results in decreased positive regulation of cell population proliferation, in Stomach, Epithelial Cells, Cell Line, Transformed (PMID 16152831)
- the compound results in increased positive regulation of cytosolic calcium ion concentration, in Intestine, Large, Epithelial Cells, Cell Line, Tumor (PMID 23315830)
- the compound results in increased positive regulation of cytosolic calcium ion concentration, in Bone and Bones, Cell Line, Tumor (PMID 23239598)
- the compound inhibits the reaction [EGF protein results in increased positive regulation of endothelial cell migration], in Breast, Cell Line, Tumor (PMID 25856345)
- the compound inhibits the reaction [EGF protein results in increased positive regulation of ERK1 and ERK2 cascade], in Breast, Cell Line, Tumor (PMID 25856345)
- the compound results in decreased positive regulation of ERK1 and ERK2 cascade, in Breast, Cell Line, Tumor (PMID 25856345)
- the compound results in increased positive regulation of JNK cascade, in Breast, Cell Line, Tumor (PMID 25856345)
- the compound results in decreased positive regulation of mitochondrial membrane potential, in Intestine, Large, Epithelial Cells, Cell Line, Tumor (PMID 23315830)
- the compound results in decreased positive regulation of mitochondrial membrane potential, in Bone and Bones, Cell Line, Tumor (PMID 23239598)
- the compound results in increased positive regulation of p38MAPK cascade, in Breast, Cell Line, Tumor (PMID 25856345)
- the compound results in decreased positive regulation of phosphatidylinositol 3-kinase signaling, in Breast, Cell Line, Tumor (PMID 25856345)
- the compound results in increased positive regulation of protein import into nucleus, in Hep G2 Cells (PMID 28733231)
- [the compound results in increased positive regulation of protein import into nucleus] which affects the localization of NFE2L2 protein, in Hep G2 Cells (PMID 28733231)
- the compound inhibits the reaction [EGF protein results in increased positive regulation of protein kinase B signaling], in Breast, Cell Line, Tumor (PMID 25856345)
- the compound results in decreased positive regulation of protein kinase B signaling, in Breast, Cell Line, Tumor (PMID 25856345)
- the compound inhibits the reaction [N-Formylmethionine Leucyl-Phenylalanine results in increased positive regulation of reactive oxygen species biosynthetic process], in Neutrophils (PMID 17109845)
- the compound inhibits the reaction [sodium arsenite results in increased positive regulation of reactive oxygen species biosynthetic process], in Hep G2 Cells (PMID 28757890)
- the compound inhibits the reaction [tert-Butylhydroperoxide results in increased positive regulation of reactive oxygen species biosynthetic process], in Hep G2 Cells (PMID 28733231)
- the compound inhibits the reaction [Tetradecanoylphorbol Acetate results in increased positive regulation of reactive oxygen species biosynthetic process], in Neutrophils (PMID 17109845)
- the compound results in increased positive regulation of reactive oxygen species biosynthetic process, in Intestine, Large, Epithelial Cells, Cell Line, Tumor (PMID 23315830)
- the compound results in increased positive regulation of reactive oxygen species biosynthetic process, in Bone and Bones, Cell Line, Tumor (PMID 23239598)
- the compound inhibits the reaction [[Arachidonic Acid co-treated with Iron] results in increased reactive oxygen species biosynthetic process], in Hep G2 Cells (PMID 27916511)
- the compound affects reactive oxygen species metabolic process, in Hepatocytes, Cell Line, Intracellular Space (PMID 31629066)
- the compound affects reactive oxygen species metabolic process, in Hep G2 Cells, Intracellular Space (PMID 31629066)
- [the compound affects reactive oxygen species metabolic process] which results in increased abundance of Reactive Oxygen Species, in Hepatocytes, Cell Line, Intracellular Space (PMID 31629066)
- [the compound affects reactive oxygen species metabolic process] which results in increased abundance of Reactive Oxygen Species, in Hep G2 Cells, Intracellular Space (PMID 31629066)
- dorsomorphin inhibits the reaction [the compound inhibits the reaction [[Arachidonic Acid co-treated with Iron] affects regulation of mitochondrial membrane potential]], in Hep G2 Cells (PMID 27916511)
- the compound affects regulation of mitochondrial membrane potential, in Liver, Cell Line, Tumor (PMID 29702135)
- the compound affects regulation of mitochondrial membrane potential, in Hepatocytes, Cell Line (PMID 31629066)
- the compound affects regulation of mitochondrial membrane potential, in Hep G2 Cells (PMID 31629066)
- the compound inhibits the reaction [[Arachidonic Acid co-treated with Iron] affects regulation of mitochondrial membrane potential], in Hep G2 Cells (PMID 27916511)
- the compound results in decreased unsaturated fatty acid biosynthetic process, in Liver, Cell Line, Tumor (PMID 29702135)

Compound: Drugs, Chinese Herbal (MeSH D004365)
